Pathway: UMP biosynthesis via salvage pathway
Organism: Streptococcus sanguinis (strain SK36)

Class: Pyrimidine metabolism

Sub-pathway: UMP from uracil
Step 1 of 1: Uracil phosphoribosyltransferase, gene upp (SSA_1732), UniProt A3CPK9, EC 2.4.2.9
  UMP + diphosphate = 5-phospho-alpha-D-ribose 1-diphosphate + uracil [RHEA:13017]
  Cofactors: Mg(2+)
  Regulation: Allosterically activated by GTP.
  Function: Catalyzes the conversion of uracil and 5-phospho-alpha-D-ribose 1-diphosphate (PRPP) to UMP and diphosphate.
  Evidence for the pathway: by sequence model
